Pathway figure: Protein homeostasis is mainly maintained by HSF1 and FOXO, two downstream targets of the insulin pathway
Paper: The Regulation of the Autophagic Network and Its Implications for Human Disease. Jing Yang, et al. Int J Biol Sci. 2013;9(10):1121-1133. PMC3858585, F6
Automatic matches of the figure's words to Homo sapiens gene names (unchecked): FOXO4, HSF1, FOXO3, FOXO6, FOXO1

Caption: Protein homeostasis is mainly maintained by HSF1 and FOXO, two downstream targets of the insulin pathway. The formation of biochemistry-detectable aggregates is a dynamic process, which is initiated by accumulation of unfolded/misfolded proteins (Phase I), facilitated by the formation of intermediates (Phase II) leading to the appearance of detectable aggregates (Phase III). This process can be intervened by different cellular strategies, including HSPs mediated folding/refolding, as well as proteasome- and autophagy-mediated degradation. HSPs, up-regulated by HSF1 and FOXO, are mainly responsible for Phase I, in which the misfolded proteins can be either refolded to become functional normal proteins or degraded if refolding is unsuccessful. Once the intermediates are formed, autophagy starts playing a more important role. At the beginning of Phase II, the intermediates can still be handled by either HSPs or proteasome, and this response supposedly requires FOXO. At both Phase II and III, FOXO is also involved the induction of autophagy to clear large(r) protein aggregates.
